One subsystem of OptFlux repository model iSR432, a genome-scale metabolic model of an organism that the file does not name: 4 reactions.

reaction | equation | compartment | EC | gene rule | PMID
serineO-acetyltransferase | Acetyl-CoA + ser-L <-> O-Acetyl-L-serine + Coenzyme A | cytosol | 2.3.1.30 | - | -
cysteinesynthase | O-Acetyl-L-serine + Hydrogen sulfide -> Acetate + cys-L + H+ | cytosol | 2.5.1.47 | - | -
cystathioninebeta-synthase | hcys-L + ser-L -> cyst-L + H2O | cytosol | 4.2.1.22 | - | -
cystathionineg-lyase | cyst-L + H2O -> 2-Oxobutanoate + cys-L + Ammonium | cytosol | 4.4.1.1 | - | -

Subsystem: cysteine biosynthesis